Caption: Overview of the inhibited MKK4 signaling pathway. Red arrow shows the downregulation or inhibition of MKK4. Red lines demonstrate the lack of negative feedback effect of MKK4 on ASK1. Green arrows show increased activation of the MAP kinase cascade due to an absence of MKK4 activity. Adapted from Wuestefeld et al. [119].
Paper: MKK4 Inhibitors—Recent Development Status and Therapeutic Potential. Leon Katzengruber, et al. Int J Mol Sci. 2023 Apr;24(8). PMC10144091, F9
Pathway figure: Inhibited MKK4 signaling pathway
